Curated chemical-gene interactions, Comparative Toxicogenomics Database
Organism: Homo sapiens

Interactions in context:
- telithromycin inhibits the reaction [CYP3A4 protein results in increased chemical synthesis of the compound] (PMID 19755414)

Compound: noroxycodone (MeSH C077256)
